# CSG2-CSH1 (Mannosyl phosphorylinositol ceramide synthase regulatory protein CSG2, P35206, P38287), Saccharomyces cerevisiae S288c

Lipid metabolism enzyme curated in SwissLipids (SLC:000000052). Curated reactions: 1.

1. 1 GDP-alpha-D-mannose + 1 an inositol-1-phospho-N-(2-hydroxyacyl)-4R-hydroxysphingoid base => 1 GDP + 1 a mannosylinositol-1-phospho-N-(2-hydroxyacyl)-4R-hydroxysphingoid base + 1 H+ (RHEA:55537)